Caption: Phenylpropanoid synthesis pathway of cucumber in response to C. cassiicola.
Paper: Transcriptome and miRNA analyses of the response to Corynespora cassiicola in cucumber. Xiangyu Wang, et al. Sci Rep. 2018;8:7798. PMC5958113, F15
Pathway figure: Phenylpropanoid synthesis pathway of cucumber in response to C
